Pathway figure: Long Non-Coding RNAs in Oral Submucous Fibrosis: Their Functional Mechanisms and Recent Research Progress
Paper: Long Non-Coding RNAs in Oral Submucous Fibrosis: Their Functional Mechanisms and Recent Research Progress. Yaodong He, et al. J Inflamm Res. 2021;14:5787-5800. PMC8578048, F2
Text mining of the figure suggests these Homo sapiens genes: LINC00974, HOTTIP, GAS5-AS1, SMURF2, H19, COL1A1, ADAMTS9-AS2, PTEN, SMAD4, TRAF1, E2F4, PDK1, PDK2, HIF1A-AS1

Caption: LncRNAs participate in the regulation of oral submucosal fibrosis through multiple signaling pathways. LINC00974 and GAS5-AS1 activate the type I TGF-βR and recruit the receptor-activated Smads, the R-Smads (Smad2/3), which are phosphorylated to form a complex with Smad4. The inhibitory Smads (I-Smads) negatively regulate the Smad activation by competing with Smad2 and Smad3 for binding to the type I TGF-βR. Feedback loops between transcription factors and H19 also regulate the TGF-β induced EMT. Furthermore, Inhibition of ADAMTS9-AS2 and overexpression of HOTTIP involved in the PI3K/Akt signalling pathway could promote fBMFs activation and subsequently induce oral submucosal fibrosis.
